Relations of Homo sapiens PLEKHA3 in Comparative Toxicogenomics Database, through Pathway Commons
Gene-to-gene relations here were derived automatically, often by joining two papers through a shared chemical. They need not mean that one gene acts on the other.

PLEKHA3 has its expression controlled by NOG [PMID 27188386].
PLEKHA3 is affected by FR900359 [PMID 37730182]; aristolochic acid A [PMID 33212167]; caffeine [PMID 35688186]; copper(II) sulfate [PMID 19549813]; cyclosporin A [PMID 25562108]; dicrotophos [PMID 28302478]; dorsomorphin [PMID 27188386]; entinostat [PMID 26272509, 27188386]; methyl methanesulfonate [PMID 23649840]; methylarsonous acid [PMID 23487506]; p-chloromercuribenzoic acid [PMID 26272509, 27188386]; temozolomide [PMID 31758290]; testosterone [PMID 33359661]; trichostatin A [PMID 24935251, 26272509, 27188386]; urethane [PMID 28818685]; valproic acid [PMID 21427059, 23179753, 25979313, 26272509, 27188386, 28001369 and 1 more].